DNMT3A (Homo sapiens): relations recorded in Recon X
Pathway Commons derived these pairs by rule from the database's reactions. Any PMIDs belong to those reactions, and may not test the pair.

DNMT3A controls consumption of L-adenosylselenomethionine; S-adenosyl-L-methionine [PMID 1594447]; deoxyribonucleic acid [PMID 1594447].
DNMT3A controls production of DNA 5-methylcytosine [PMID 1594447]; L-adenosylselenohomocysteine; S-adenosyl-L-homocysteine [PMID 1594447].